NPC 18884
organism not stated, Comparative Toxicogenomics Database, MeSH C117759

Interactions in context:
- NPC 18884 binds to and results in decreased activity of BDKRB2 protein (PMID 10543429)
